SEPTIN4: pathway-derived functional interactions
Reactome functional interaction network. Organism: Homo sapiens.

SEPTIN4 is functionally linked, without direction, to [same complex, shared input] XIAP.